MNXR120147: glucuronosyl-disulfoglucosamine glucuronidase

Reaction: 4-deoxy-beta-L-erythro-hex-4-enopyranuronosyl-(1,4)-D-N-sulfoglucosamine (MNXM147826) + H2O (WATER) = 4-deoxy-L-threo-hex-4-enopyranuronate (MNXM729034) + N-sulfo-D-glucosamine (MNXM732764)
Mass and charge balanced.
Compounds:
- 4-deoxy-beta-L-erythro-hex-4-enopyranuronosyl-(1,4)-D-N-sulfoglucosamine (MNXM147826; metacycM:CPD-17702), C12H17NO13S, charge -2, SMILES O=C([O-])C1=C[C@H](O)[C@@H](O)[C@H](O[C@H]2[C@H](O)[C@@H](NS(=O)(=O)[O-])C(O)O[C@@H]2CO)O1
- H2O (WATER; mnx:WATER), H2O, charge 0, SMILES [H]O[H]
- 4-deoxy-L-threo-hex-4-enopyranuronate (MNXM729034; chebi:195277), C6H7O6, charge -1, SMILES O=C([O-])C1=C[C@H](O)[C@@H](O)C(O)O1
- N-sulfo-D-glucosamine (MNXM732764; chebi:57868), C6H12NO8S, charge -1, SMILES O=S(=O)([O-])N[C@H]1C(O)O[C@H](CO)[C@@H](O)[C@@H]1O
EC numbers: 3.2.1.56 (glucuronosyl-disulfoglucosamine glucuronidase)

The same reaction in each source database:
- MetaCyc RXN-16509: 4-deoxy-beta-L-erythro-hex-4-enopyranuronosyl-(1,4)-D-N-sulfoglucosamine + H2O => 4-deoxy-L-threo-hex-4-enopyranuronate + N-sulfo-D-glucosamine
- ModelSEED rxn48337: H2O + 4-deoxy-beta-L-erythro-hex-4-enopyranuronosyl-(1,4)-D-N-sulfoglucosamine = 5-Dehydro-4-deoxy-D-glucuronate + N-sulfo-D-glucosamine
